Caption: Chylothorax treatment pathway (TD-thoracic duct, DCMRL-dynamic contrast lymphangiography, IN-intranodal, IH-intrahepatic, SLDE-selective lymphatic duct embolization, TDL-thoracic duct ligation, TDE-thoracic duct embolization, TDD-thoracic duct decompression, LVA-lymphovenous anastomosis, PLPS-pulmonary lymphatic perfusion syndrome).
Paper: Lymphatic Disorders in Patients With Single Ventricle Heart Disease. Yoav Dori, et al. Front Pediatr. 2022;10:828107. PMC9226478, F5
Pathway figure: Lymphatic Disorders in Patients With Single Ventricle Heart Disease
